Zinc Oxide
Gallus gallus, Comparative Toxicogenomics Database, MeSH D015034

Zinc Oxide analog results in decreased expression of mRNA:
- ADAMTSL2, ADCYAP1R1, ADGRB3, AMER2, AMIGO2, C1QL1, CHGA, CHGB, CHRNA3, CHRNA4, CHRNA7, CHRNB4, CLSTN3, CNKSR2, CPLX2, CYB561, CYP11A1, CYP21A2, DBH, DCX, DDC, DLG2, DOLK, EEF1A2, FAM166A, FAM20C, FGF12, FLT1, FSTL5, GAL, GATA2, GCH1, GDF1, GFRA3, GRIK1, HBAD, HBB, HIPK2, HOXA5, HOXB9, HPX, HSD11B2, HSD3B2, HSPB8, ID2, IL11RA, ISL1, ISLR2, KIF1A, KIF5C, KL, LECT2, LHFPL5, LRP1, LRRC55, LRTM2, LY86, MAPT, MAT1A, MTUS2, NCAM1, ND2, NDRG4, NGEF, NKAIN3, NPDC1, NPTX1, NPY, NRCAM, NRIP3, NUP210L, OLFM1, OPCML, PAPPA2, PCBP3, PCSK2, PDE10A, PDE4B, PDE9A, PENK, PLCB4, PNMT, PRKAR2B, RAB26, RAB3C, RASD1, RET, RGPD1, RGS18, RGS4, RGS5, RIMBP2, ROBO1, SCG2, SCG5, SEPTIN3, SEZ6L, SH3GL2, SLC12A3, SLC18A1, SLC18A2, SLC31A1, SLC35D3, SLC38A3, SLC5A1, SLC5A7, SNAP25, SPEG, SST, STAR, SV2B, SYBU, SYT1, SYT4, TAGLN3, TH, TMEM204, TNR, UNC79, VWA5B2, ZNF804B (PMID 27215404)

Zinc Oxide analog results in increased expression of mRNA:
- ACSM3, ACSM4, ADAM28, ANXA1, APOB, ARHGAP15, ASTL, ATP10B, ATP7B, AVBD10, AVDL, C1QTNF9, CALB1, CAV2, CNTN6, CPPED1, CXCL14, CYP2AC1, CYP4B1, DDX60, DSC2, EFHB, ERMARD, FBXL4, FGA, FTO, GPA33, GVIN1, HOXB2, IFI6, IFIT5, IL8L1, INKA2, KLF5, KRT7, LCN8, LL, LRP2, LYG2, MACF1, MRPS6, MUSTN1, PCK1, PIGR, PSCA, SFTPA, SHROOM1, SPINK7, STEAP4, SULT1C3, TAGAP, TBX18, TIMD4, TTC25, UPB1 (PMID 27215404)

Zinc Oxide affects the expression of mRNA:
- AGPAT3, AKIP1, APAF1, BIRC2, CYP51A1, DDIT3, DECR1, DHCR7, ECI1, EIF2A, ELOVL2, ELOVL4, ELOVL5, ELOVL6, ELOVL7, FASN, GDF10, GDF2, GDF3, GDF5, GDF7, GHR, GHRH, GHRHR, GPAM, HERPUD2, HGF, HSPA2, IGF1, IGF1R, IGF2, IGF2R, LSS, MFF, MIF, MIR6734, MSTN, NSDHL, POU2F1, SIRT1, SIRT3, TFAM, TGFB2, TGFB3, TRIB3, XBP1 (PMID 28648595)

Zinc Oxide affects the expression of protein:
- ACSL1, CASP3, CASP8, DDIT3, FASN, IGF1R, INSIG1, NR1H3, PCNA, SREBF1, TP53, TRIB3 (PMID 28648595)

Zinc Oxide analog results in decreased expression of protein:
- DCX, NCAM1 (PMID 27215404)

Zinc Oxide analog results in decreased activity of protein:
- GPT (PMID 27215404)

Zinc Oxide analog results in increased expression of protein:
- SEMA3D (PMID 27215404)

Effects on cell and tissue processes:
- Zinc Oxide affects activation of protein kinase B activity, in Liver (PMID 28648595)
- Zinc Oxide results in increased apoptotic chromosome condensation, in Liver (PMID 28648595)
- Zinc Oxide results in decreased lipid homeostasis, in Ovary (PMID 28648595)
- [Zinc Oxide results in decreased lipid homeostasis] which results in decreased abundance of Lipids, in Ovary (PMID 28648595)
- Zinc Oxide results in increased positive regulation of cellular extravasation, in Liver (PMID 28648595)
- Zinc Oxide affects regulation of ERK1 and ERK2 cascade, in Liver (PMID 28648595)
- Zinc Oxide affects regulation of phosphatidylinositol 3-kinase signaling, in Liver (PMID 28648595)
